Ceftibuten Action Pathway (SMP0175257, PW176948)

Organism: Escherichia coli
Category: Metabolite Pathway / Drug Action

Summary
Ceftibuten is a third-generation cephalosporin antibiotic commonly used in the treatment of acute bacterial exacerbations of chronic bronchitis (ABECB), acute bacterial otitis media, pharyngitis, and tonsillitis. Ceftibuten exhibits a bactericidal mode of action. It works by binding to and inhibiting bacterial penicillin-binding proteins (PBPs). Upon binding to PBPs, ertapenem inhibits bacterial cell wall synthesis by interfering with the lengthening and strengthening of the peptidoglycan portion of the cell wall, thereby inhibiting cell wall synthesis.

Proteins
Penicillin-binding protein 1A (mrcA, P02918)

Compounds and other labels in the diagram
Ceftibuten; D-Alanine; D-Aspartic acid; Penicillin; Peptide

References
PMID 29126136, PMID 32119447, PMID 3882429, PMID 9278503, PMID 16738553